Regulated entity: 3-oxopalmitoyl-CoA
Type: small molecule
Organism: Homo sapiens
Identifier: CHEBI:15491

Curated causal relations that act on it:
Trifunctional enzyme (complex: HADHA, HADHB) up-regulates the quantity of 3-oxopalmitoyl-CoA (small molecule) by chemical modification.
  Evidence (PMID 29551309; Homo sapiens): The second step in the β-oxidation of fatty acids is the hydration of the trans-double bond to generate a 3-l-hydroxyacyl-coA ester, catalyzed by enoyl-coA hydratase. In the third step, 3-l-hydroxyacyl-coA dehydrogenase catalyzes the oxidation of the 3-l-hydroxyacyl-coA ester to a 3-ketoacyl-coA intermediate while NADH is generated from NAD+. The fourth and final step is the thiolytic cleavage of the chain by a ketothiolase, generating acetyl-coA and a fatty-acyl-coA two carbon atoms shorter. This shortened acyl-coA ester may start again the oxidation cycle. (Fig. 3) In humans, a single enzyme catalyzes the three last steps in the β-oxidation of long-chain fatty acids, the mitochondrial trifunctional protein (MTP) complex

(S)-3-hydroxypalmitoyl-CoA (small molecule) up-regulates the quantity of 3-oxopalmitoyl-CoA (small molecule) as its precursor.
  Evidence (PMID 29551309; Homo sapiens): The second step in the β-oxidation of fatty acids is the hydration of the trans-double bond to generate a 3-l-hydroxyacyl-coA ester, catalyzed by enoyl-coA hydratase. In the third step, 3-l-hydroxyacyl-coA dehydrogenase catalyzes the oxidation of the 3-l-hydroxyacyl-coA ester to a 3-ketoacyl-coA intermediate while NADH is generated from NAD+. The fourth and final step is the thiolytic cleavage of the chain by a ketothiolase, generating acetyl-coA and a fatty-acyl-coA two carbon atoms shorter. This shortened acyl-coA ester may start again the oxidation cycle. (Fig. 3) In humans, a single enzyme catalyzes the three last steps in the β-oxidation of long-chain fatty acids, the mitochondrial trifunctional protein (MTP) complex

Trifunctional enzyme (complex: HADHA, HADHB) down-regulates the quantity of 3-oxopalmitoyl-CoA (small molecule) by chemical modification.
  Evidence (PMID 29551309; Homo sapiens): The second step in the β-oxidation of fatty acids is the hydration of the trans-double bond to generate a 3-l-hydroxyacyl-coA ester, catalyzed by enoyl-coA hydratase. In the third step, 3-l-hydroxyacyl-coA dehydrogenase catalyzes the oxidation of the 3-l-hydroxyacyl-coA ester to a 3-ketoacyl-coA intermediate while NADH is generated from NAD+. The fourth and final step is the thiolytic cleavage of the chain by a ketothiolase, generating acetyl-coA and a fatty-acyl-coA two carbon atoms shorter. This shortened acyl-coA ester may start again the oxidation cycle. (Fig. 3) In humans, a single enzyme catalyzes the three last steps in the β-oxidation of long-chain fatty acids, the mitochondrial trifunctional protein (MTP) complex